A mathematical model (Influenza A virus (A/X-31(H3N2)); Murinae)

Compartments: default (size 1) FMA:7195

Species
- Ep: symbol s1; protein; initial 580000; FMA:66768. Initial no. of uninfected and infectible epithelial cells per lung
- Eps: symbol s2; protein; initial 0; FMA:66768. This entity is refered as Ep* in the paper. Infected epithelial cells per lung.
- V: symbol s3; protein; initial 1000. Infective viral titer (EID50/ml)

Reactions
1. re1 Viral Infection of epithelial cells: Ep => Eps
   trigger (required activator): V
   rate = default * Function_for_re1_1(beta_a, default, s1, s3)
2. re3 Growth of uninfected epithelial cells: (nothing) => Ep
   rate = default * Function_for_re3_0(rho_E, s1)
3. re5 Death of infected epithelial cells: Eps => (nothing)
   rate = default * delta_Es * s2
4. re6 Viral Clearance: V => (nothing)
   rate = default * c_V * s3
5. re7 Production of virus from infected epithelial cells: (nothing) => V
   trigger (required activator): Eps
   rate = default * Function_for_re7_0(pi_a, s2)

Functions
- Function_for_re1_1(beta_a, default, s1, s3) = beta_a * s1 * s3 * default
- Function_for_re7_0(pi_a, s2) = pi_a * s2
- Function_for_re3_0(rho_E, s1) = rho_E * s1

Parameters
rho_E = 6.2e-08 mol; beta_a = 1e-06 mol; delta_Es = 0.6 mol; pi_a = 100 mol; c_V = 4.2 mol

This is Miao2010 - Innate and adaptive immune responses to primary Influenza A Virus infection (BioModels BIOMD0000000546).

Organism: Influenza A virus (A/X-31(H3N2)); Murinae
Publication: PMID 20410284
Annotated as: DOID:8469, GO:0002250, GO:0045087

Miao2010 - Innate and adaptive immune responses to primary Influenza A Virus infection

This model is described in the article:

Miao H, Hollenbaugh JA, Zand MS, Holden-Wiltse J, Mosmann TR, Perelson AS, Wu H, Topham DJ.
J. Virol. 2010 Jul; 84(13): 6687-6698

Abstract:

Seasonal and pandemic influenza A virus (IAV) continues to be a public health threat. However, we lack a detailed and quantitative understanding of the immune response kinetics to IAV infection and which biological parameters most strongly influence infection outcomes. To address these issues, we use modeling approaches combined with experimental data to quantitatively investigate the innate and adaptive immune responses to primary IAV infection. Mathematical models were developed to describe the dynamic interactions between target (epithelial) cells, influenza virus, cytotoxic T lymphocytes (CTLs), and virus-specific IgG and IgM. IAV and immune kinetic parameters were estimated by fitting models to a large data set obtained from primary H3N2 IAV infection of 340 mice. Prior to a detectable virus-specific immune response (before day 5), the estimated half-life of infected epithelial cells is approximately 1.2 days, and the half-life of free infectious IAV is approximately 4 h. During the adaptive immune response (after day 5), the average half-life of infected epithelial cells is approximately 0.5 days, and the average half-life of free infectious virus is approximately 1.8 min. During the adaptive phase, model fitting confirms that CD8(+) CTLs are crucial for limiting infected cells, while virus-specific IgM regulates free IAV levels. This may imply that CD4 T cells and class-switched IgG antibodies are more relevant for generating IAV-specific memory and preventing future infection via a more rapid secondary immune response. Also, simulation studies were performed to understand the relative contributions of biological parameters to IAV clearance. This study provides a basis to better understand and predict influenza virus immunity.

Publication: Quantifying the early immune response and adaptive immune response kinetics in mice infected with influenza A virus. | Miao H, Hollenbaugh JA, Zand MS, Holden-Wiltse J, Mosmann TR, Perelson AS, Wu H, Topham DJ | Journal of virology , 7/ 2010 , Volume 84 , pages: 6687-6698 , PubMed ID: 20410284 | Department of Biostatistics and Computational Biology, University of Rochester, Rochester, New York 146421, USA. | Seasonal and pandemic influenza A virus (IAV) continues to be a public health threat. However, we lack a detailed and quantitative understanding of the immune response kinetics to IAV infection and which biological parameters most strongly influence infection outcomes. To address these issues, we use modeling approaches combined with experimental data to quantitatively investigate the innate and adaptive immune responses to primary IAV infection. Mathematical models were developed to describe the dynamic interactions between target (epithelial) cells, influenza virus, cytotoxic T lymphocytes (CTLs), and virus-specific IgG and IgM. IAV and immune kinetic parameters were estimated by fitting models to a large data set obtained from primary H3N2 IAV infection of 340 mice. Prior to a detectable virus-specific immune response (before day 5), the estimated half-life of infected epithelial cells is approximately 1.2 days, and the half-life of free infectious IAV is approximately 4 h. During the adaptive immune response (after day 5), the average half-life of infected epithelial cells is approximately 0.5 days, and the average half-life of free infectious virus is approximately 1.8 min. During the adaptive phase, model fitting confirms that CD8(+) CTLs are crucial for limiting infected cells, while virus-specific IgM regulates free IAV levels. This may imply that CD4 T cells and class-switched IgG antibodies are more relevant for generating IAV-specific memory and preventing future infection via a more rapid secondary immune response. Also, simulation studies were performed to understand the relative contributions of biological parameters to IAV clearance. This study provides a basis to better understand and predict influenza virus immunity.